Insulin Synthesis and Secretion
Signed pathway graph from Reactome. Organism: Homo sapiens.

- Core SNARE Complex activates or gives rise to (+) Insulin-Zinc-Calcium Complex
- CPE activates or gives rise to (+) Insulin-Zinc-Calcium Complex
- ERO1L activates or gives rise to (+) INS
- KIF5B activates or gives rise to (+) Insulin-Zinc-Calcium Complex
- MAFA activates transcription of (+) INS
- Myosin-Va activates or gives rise to (+) Insulin-Zinc-Calcium Complex
- NKX2-2 activates transcription of (+) INS
- PAX6 activates transcription of (+) INS
- PCSK1 activates or gives rise to (+) Insulin-Zinc-Calcium Complex
- PCSK2 activates or gives rise to (+) Insulin-Zinc-Calcium Complex
- PDX1 activates transcription of (+) INS
- RAB27A activates or gives rise to (+) Insulin-Zinc-Calcium Complex
- SLC30A7 activates or gives rise to (+) Proinsulin-Zinc-Calcium Complex (golgi)
- ZnT5 activates or gives rise to (+) Proinsulin-Zinc-Calcium Complex (golgi)
- ZnT6 activates or gives rise to (+) Proinsulin-Zinc-Calcium Complex (golgi)
- Translocon Complex is a complex of Preproinsulin-Translocon Complex
- SRP Receptor Complex is a complex of Preproinsulin-SRP-SRP Receptor Complex, Translocon Complex, GTP
- Preproinsulin-SRP-SRP Receptor Complex is a complex of SRP Receptor Complex, Preproinsulin-SRP Complex
- Preproinsulin-Translocon Complex is a complex of SRP Receptor Complex, Preproinsulin-SRP-SRP Receptor Complex, Translocon Complex, GTP
- PPi is released or formed from Preproinsulin-SRP-SRP Receptor Complex, Translocon Complex, GTP
- GDP is released or formed from Preproinsulin-SRP-SRP Receptor Complex, Translocon Complex, GTP
- Signal Recognition Particle Complex is a complex of Preproinsulin-SRP-SRP Receptor Complex, Translocon Complex, GTP
- INS is released or formed from Signal Peptidase Complex, G-protein alpha i/o:GTP Complex, Core SNARE Complex, Preproinsulin-Translocon Complex, INS, SNAP-25, Syntaxin-1A-Unc18-1 Complex, Insulin-Zinc-Calcium Complex, SYT5, Ca2+, UniProt:P63027 VAMP2
- INS activates or gives rise to (+) INS
- Proinsulin-Zinc-Calcium Complex (golgi) is a complex of Zn2+, Ca2+, INS
- Proinsulin-Zinc-Calcium Complex (golgi) activates or gives rise to (+) Insulin-Zinc-Calcium Complex
- Insulin-Zinc-Calcium Complex is a complex of INS, SNAP-25, Syntaxin-1A-Unc18-1 Complex, Insulin-Zinc-Calcium Complex, SYT5, Ca2+, UniProt:P63027 VAMP2
- Unc18-1 is released or formed from INS, SNAP-25, Syntaxin-1A-Unc18-1 Complex, Insulin-Zinc-Calcium Complex, SYT5, Ca2+, UniProt:P63027 VAMP2
- SNARE complex is a complex of INS, SNAP-25, Syntaxin-1A-Unc18-1 Complex, Insulin-Zinc-Calcium Complex, SYT5, Ca2+, UniProt:P63027 VAMP2
- Preproinsulin-SRP Complex is a complex of Signal Recognition Particle Complex, INS

Genes (18): CPE, ERO1A, INS, KIF5B, MAFA, NKX2-2, PAX6, PCSK1, PCSK2, PDX1, RAB27A, SLC30A5, SLC30A6, SLC30A7, SNAP25, STXBP1, SYT5, VAMP2